The Drosophila Diamond functioning with Dynactin/Dynein (DDDD) Family (TC 9.B.455)

Transporter Classification Database family. Class 9: Incompletely Characterized Transport Systems; subclass 9.B: Putative transport proteins.

The Drosophila Diamond functioning with Dynactin/Dynein (DDDD) Family Epithelial polarity is critical for proper functions of epithelial tissues, tumorigenesis, and metastasis. The evolutionarily conserved transmembrane protein Crumbs (Crb; TC# 9.B.87.1.11) is a key regulator of epithelial polarity. Both Crb protein and its transcripts are apically localized in epithelial cells. Using Drosophila ovarian follicular epithelia as a model, Zhao et al. 2023 showed that epithelial polarity is lost and the Crb protein is absent in the apical domain in follicular cells (FCs) in the absence of Diamond (Dind). Dind is found to associate with different components of the dynactin-dynein complex through co-IP-MS analysis. Dind stabilizes dynactin and depletion of dynactin results in almost identical defects as those observed in Dind-defective FCs. Both Dind and dynactin are also required for the apical localization of crb transcripts in FCs. Thus, Dind functions through dynactin/dynein-mediated transport of both the Crb protein and its transcripts to the apical domain to control epithelial apico-basal (A/B) polarity (Zhao et al. 2023).